Roles of Glucagon-Like Peptide-1 and Its Analogues in Dementia Targeting Impaired Insulin Secretion and Neurodegeneration
Potential Roles of Glucagon-Like Peptide-1 and Its Analogues in Dementia Targeting Impaired Insulin Secretion and Neurodegeneration. Sidharth Mehan, et al. Degener Neurol Neuromuscul Dis. 2022;12:31-59. PMC8921673, F2

Insulin resistance in dementia is represented schematically by mitochondrial dysfunction, which leads to synaptic damage and neurodegeneration, glycosylated haemoglobin in intoxicated cognitive function due to failure in glucose transport for neurons, oxidative stress-induced amyloid beta and phosphorylated tau lineups via advanced glycation end products, inflammation caused by mitochondrial dysfunction and toxicities of amyloid-beta and glycation end products. Additionally, in both normal and impaired insulin signaling, Tau hyperphosphorylation was also observed, stimulates AKT, and inhibits tau hyperphosphorylation by inactivating GSK-3. Furthermore, the TOR pathway was also active for cellular growth and kept autophagy at a low level for cellular function. Black normal flow lines represent normal working mechanism; dotted red lines show inhibition of the pathway, and normal dark red flow lines show the overall cause of dementia.

Possible Homo sapiens genes, matched automatically to the figure's text: GSK3B, TBC1D4, APP, PDE3B, SHE, GRB2
